Class: enzyme

Ligands:
teglicar (inhibitor, inhibition; pIC50 4.4; rat)

Target: carnitine palmitoyltransferase 1B
Family: Carnitine palmitoyltransferases
Genes: human CPT1B; mouse Cpt1b; rat Cpt1b